Text mining of the figure suggests these Homo sapiens genes: TIGIT, LAG3, CD69, CD44, CXCR3, CCR7, TG
Text mining of the figure suggests these Mus musculus genes: Tigit, Cd69, Cd44, Cxcr3, Ccr7, Tg

Caption: TG-resident HSV-specific memory CD8+ TRM cells downregulate the T cell exhaustion associated pathway and confer protection from ocular herpes in HSV-1 infected asymptomatic humans and HLA transgenic rabbits. (1) Upon exposure to stressors, the HSV-1 enters into the cornea and travels through neurons to Trigeminal ganglia. (2) Following primary HSV-1 infection, the vast majority (up to 95%) of antiviral effector CD8+ T cells die, leaving behind only about 5% of CD8+ T cells destined to differentiate into a heterogeneous pool of memory CD8+ T cells. (3) The effector memory (TEM) and tissue-resident memory (TRM) CD8+ T-cell subsets are found mainly in the HSV-infected but "naturally protected" asymptomatic subjects, whereas the lymphoid organ-resident central memory (TCM) CD8+ T cell subsets are mainly present in non-protected Symptomatic subjects. (4) Reduced viral reactivation was observed among asymptomatic subjects possessing a higher frequency of CD8+ TRM cells resulting in a less severe herpes disease. (5) The findings study suggests that by blocking immune checkpoints, there is a reduced expression of T cell exhaustion molecules (PD-1, LAG-3, PSGL-1, CTLA-4, TIM3, and TIGIT) and T cell exhaustion associated Cell Adhesion Molecule pathway and increased retention of CD8+ TRM cell population in asymptomatic subjects. This memory CD8+ T cell population mediates recall responses and halts attempts of virus reactivation in the infected TG, thus accelerating viral clearance. More-so, reduced expression of T cell exhaustion pathway also gives rise to higher expression of genes associated with T cell function (CD107, IFN-γ), T cell homing (CXCR3, CCR7), and T-cell keeping (IL7R, IL15R). This helps in reducing the ocular herpes infection and recurrent herpetic disease.
Paper: Unique molecular signatures of antiviral memory CD8+ T cells associated with asymptomatic recurrent ocular herpes. Swayam Prakash, et al. Sci Rep. 2020;10:13843. PMC7427992, F7
Pathway figure: TG-resident HSV-specific memory CD8+ TRM cells downregulate the T cell exhaustion associated pathway and confer protection from ocular herpes in HSV-1 infected asymptomatic humans and HLA transgenic rabbits
